Pathway: chlorophyll biosynthesis
Organism: Chlorobium luteolum (strain DSM 273 / BCRC 81028 / 2530) (Pelodictyon luteolum)

Class: Porphyrin-containing compound metabolism

Member: Glutamyl-tRNA reductase, gene hemA (Plut_1426), UniProt Q3B2Z6, EC 1.2.1.70
  (S)-4-amino-5-oxopentanoate + tRNA(Glu) + NADP(+) = L-glutamyl-tRNA(Glu) + NADPH + H(+) [RHEA:12344]
  Function: Catalyzes the NADPH-dependent reduction of glutamyl-tRNA(Glu) to glutamate 1-semialdehyde (GSA).
  Evidence for the pathway: by sequence model
Member: Porphobilinogen deaminase, gene hemC (Plut_1427), UniProt Q3B2Z5, EC 2.5.1.61
  4 porphobilinogen + H2O = hydroxymethylbilane + 4 NH4(+) [RHEA:13185]
  Cofactors: dipyrromethane
  Function: Tetrapolymerization of the monopyrrole PBG into the hydroxymethylbilane pre-uroporphyrinogen in several discrete steps.
  Evidence for the pathway: by sequence model
Member: Glutamate-1-semialdehyde 2,1-aminomutase, gene hemL (Plut_2038), UniProt Q3B1A1, EC 5.4.3.8
  (S)-4-amino-5-oxopentanoate = 5-aminolevulinate [RHEA:14265]
  Cofactors: pyridoxal 5'-phosphate
  Location: Cytoplasm
  Evidence for the pathway: by sequence model
